2-[2-(methylsulfanyl)ethyl]-3-oxobutanedioate (cpd32609) in ModelSEED biochemistry

formula C7H8O5S, charge -2, mass 204.197; SMILES CSCCC(C(=O)[O-])C(=O)C(=O)[O-]; InChIKey FPILONYMVKSPJW-UHFFFAOYSA-L

Synonyms: 2-[2-(methylthio)ethyl]-3-oxobutanedioate

MetaCyc CPD-19486

Formed in:
- NAD + 3-(2'-Methylthio)ethylmalate <=> NADH + H+ + 2-[2-(methylsulfanyl)ethyl]-3-oxobutanedioate (rxn43712)
Consumed in:
- H+ + 2-[2-(methylsulfanyl)ethyl]-3-oxobutanedioate => CO2 + 2-Oxo-5-methylthiopentanoic acid (rxn43041)